# FAH deficiency
KEGG variant 2184v1, Homo sapiens
Type: 
Gene: FAH  fumarylacetoacetase

[Variations]
mutations; OmimVar: 613871

[Networks]
Phenylalanine and tyrosine metabolism (nt06016)

[Diseases]
Tyrosinemia (H00165)

[References]
Arranz JA et al. Splicing mutations, mainly IVS6-1(G>T), account for 70% of fumarylacetoacetate hydrolase (FAH) gene alterations, including 7 novel mutations, in a survey of 29  tyrosinemia type I patients. Hum Mutat 20:180-8 (2002) doi:10.1002/humu.10084
